Ligand: APETx-1
Type: peptide

Targets:
Kv11.1 [KCNH2] (gating inhibitor, inhibition; pIC50 7.5; human; PMID 12815161)
Kv11.1 [KCNH2] (gating inhibitor; pKd 7.4; human; PMID 17473056)